Alkaline ceramidase 1 (gene ACER1, UniProt Q8TDN7, HMDBP10638, locus 19p13.3); also called Acylsphingosine deacylase 3, AlkCDase 1, Alkaline CDase 1, N-acylsphingosine amidohydrolase 3

Organism: Homo sapiens
Type: enzyme
EC: 3.5.1.-, 3.5.1.23
Location: Endoplasmic reticulum membrane; Multi-pass membrane protein
General function: Involved in hydrolase activity, acting on carbon-nitrogen (but not peptide) bonds, in linear amides
Specific function: Hydrolyzes the sphingolipid ceramide into sphingosine and free fatty acid at an optimal pH of 8.0. Has a highly restricted substrate specificity for the natural stereoisomer of ceramide with D-erythro-sphingosine but not D-ribo-phytosphingosine or D-erythro-dihydrosphingosine as a backbone. May have a role in regulating the levels of bioactive lipids ceramide and sphingosine 1-phosphate, as well as complex sphingolipids (By similarity).
Domains: aPHC (PF05875)

Reactions
N-acylsphingosine + Water = a carboxylate + Sphingosine (experimental data)
N-Acylsphingosine + Water = Fatty acid + Sphingosine (experimental data; R01494)
Dihydroceramide + Water = Fatty acid + Sphinganine (experimental data; R06518)
Phytoceramide + Water = Fatty acid + Phytosphingosine (experimental data; R06528)

Associated metabolites
Cer(d18:1/24:0); Sphingosine; Cer(d18:1/18:0); Cer(d18:1/18:1(9Z)); Cer(d18:1/16:0); Cer(d18:1/12:0); Cer(d18:1/22:0); Cer(d18:1/25:0); Cer(d18:1/20:0); Cer(d18:1/24:1(15Z)); Cer(d18:1/26:0); Cer(d18:1/23:0); Dihydroceramide; Cer(t18:0/16:0); Cer(d18:0/12:0); Cer(d18:0/14:0); Cer(d18:0/16:0); Cer(d18:0/18:0); Cer(d18:0/18:1(11Z)); Cer(d18:0/18:1(9Z)); Cer(d18:0/20:0); Cer(d18:0/22:0); Cer(d18:0/22:1(13Z)); Cer(d18:0/23:0); Cer(d18:0/24:0); Cer(d18:0/24:1(15Z)); Cer(d18:0/25:0); Cer(d18:0/26:0); Cer(d18:0/26:1(17Z)); Cer(d18:1/14:0); Cer(d18:1/18:1(11Z)); Cer(d18:1/22:1(13Z)); Tridecanoic acid; Myristic acid; Palmitic acid; Heptadecanoyl CoA; Stearic acid; Arachidonic acid; Arachidic acid; 3-O-Sulfogalactosylceramide (d18:1/24:0); Galabiosylceramide (d18:1/9Z-18:1); Galabiosylceramide (d18:1/16:0); Galabiosylceramide (d18:1/18:0); Galabiosylceramide (d18:1/20:0); Galabiosylceramide (d18:1/22:0); Galabiosylceramide (d18:1/24:1(15Z)); Galabiosylceramide (d18:1/26:1(17Z)); Galabiosylceramide (d18:1/26:0); Galabiosylceramide (d18:1/24:0); Galabiosylceramide (d18:1/25:0); LacCer(d18:1/12:0); LacCer(d18:1/24:1(15Z)); LacCer(d18:1/26:1(17Z)); LacCer(d18:1/26:0); LacCer(d18:1/25:0); Trihexosylceramide (d18:1/12:0); Trihexosylceramide (d18:1/9Z-18:1); Trihexosylceramide (d18:1/16:0); Trihexosylceramide (d18:1/18:0); Trihexosylceramide (d18:1/20:0); Trihexosylceramide (d18:1/22:0); Trihexosylceramide (d18:1/24:1(15Z)); Trihexosylceramide (d18:1/26:1(17Z)); Trihexosylceramide (d18:1/24:0); Trihexosylceramide (d18:1/25:0); Tetrahexosylceramide (d18:1/12:0); Tetrahexosylceramide (d18:1/9Z-18:1); Tetrahexosylceramide (d18:1/16:0); Tetrahexosylceramide (d18:1/18:0); Tetrahexosylceramide (d18:1/20:0); Tetrahexosylceramide (d18:1/22:0); Tetrahexosylceramide (d18:1/24:1(15Z)); Tetrahexosylceramide (d18:1/26:1(17Z)); Tetrahexosylceramide (d18:1/26:0); Tetrahexosylceramide (d18:1/24:0); Tetrahexosylceramide (d18:1/25:0); GlcCer(d18:1/12:0); GlcCer(d18:1/9Z-18:1); GlcCer(d18:1/16:0); GlcCer(d18:1/18:0); GlcCer(d18:1/20:0); GlcCer(d18:1/22:0); GlcCer(d18:1/24:1(15Z)); GlcCer(d18:1/26:1(17Z)); GlcCer(d18:1/26:0); GlcCer(d18:1/24:0); GlcCer(d18:1/25:0); LacCer(d18:1/16:0); Galactosylceramide (d18:1/16:0); Galactosylceramide (d18:1/18:0); Galactosylceramide (d18:1/20:0); Galactosylceramide (d18:1/22:0); Galactosylceramide (d18:1/24:1(15Z)); Galactosylceramide (d18:1/26:1(17Z)); Galactosylceramide (d18:1/18:1(9Z)); LacCer(d18:1/18:0); Lactosyceramide (d18:1/18:1(9Z)); LacCer(d18:1/22:0); LacCer(d18:1/24:0); Inositol-P-ceramide; Mannosyl-diinositol-phosphorylceramide; Mannosyl-inositol-phosphorylceramide; 3-O-Sulfogalactosylceramide (d18:1/12:0); 3-O-Sulfogalactosylceramide (d18:1/14:0); 3-O-Sulfogalactosylceramide (d18:1/16:0); 3-O-Sulfogalactosylceramide (d18:1/18:0); 3-O-Sulfogalactosylceramide (d18:1/20:0); 3-O-Sulfogalactosylceramide (d18:1/22:0); 3-O-Sulfogalactosylceramide (d18:1/18:1(9Z)); 3-O-Sulfogalactosylceramide (d18:1/24:1(15Z)); 3-O-Sulfogalactosylceramide (d18:1/26:1(17Z)); Galactosylceramide (d18:1/12:0); Galactosylceramide (d18:1/14:0); Heptadecanoic acid; Pentadecanoic acid; Water; Sphinganine; Phytosphingosine

Pathways
Fabry disease (SMP00525); Gaucher Disease (SMP00349); Globoid Cell Leukodystrophy (SMP00348); Krabbe disease (SMP00526); Metachromatic Leukodystrophy (MLD) (SMP00347); sphingolipid metabolism; Starch and sucrose metabolism (map00500)

Gene Ontology
Biological process: cellular response to calcium ion; ceramide catabolic process; keratinocyte differentiation; phospholipid metabolic process; regulation of lipid metabolic process; response to alkalinity; sphingosine biosynthetic process
Cellular component: endoplasmic reticulum membrane; integral to membrane
Component: membrane part; integral to membrane; intrinsic to membrane; cell part
Function: hydrolase activity, acting on carbon-nitrogen (but not peptide) bonds; hydrolase activity; catalytic activity; hydrolase activity, acting on carbon-nitrogen (but not peptide) bonds, in linear amides
Molecular function: dihydroceramidase activity
Process: membrane lipid metabolic process; sphingolipid metabolic process; metabolic process; sphingoid metabolic process; ceramide metabolic process; primary metabolic process; lipid metabolic process; cellular lipid metabolic process

References
PMID 15489334, PMID 12783875, PMID 16477081